SBML model, repository marinaEM/Hipathia_IFN1_Renin-Angiotensin_analysis: 951 (part 1 of 2)

Organism: Homo sapiens


Species
- F5a:F10a_complex: symbol csa13; levels 0-1; hgnc F5; UniProt P12259 F5; hgnc 3542; refseq NM_000130; GeneID 2153; Ensembl ENSG00000198734; EC 3.4.21.6; UniProt P00742 F10
- ACE2:Spike_complex: symbol csa37; levels 0-1; UniProt P0DTC2 S; hgnc 13557; Ensembl ENSG00000130234; EC 3.4.17.23; EC 3.4.17.-; UniProt Q9BYF1 ACE2; GeneID 59272; refseq NM_001371415
- C5b:C6_complex: symbol csa28; levels 0-1; hgnc 1339; hgnc C6; refseq NM_000065; Ensembl ENSG00000039537; UniProt P13671 C6; GeneID 729; hgnc 1331; hgnc C5
- C2a:C4b_complex: symbol csa35; levels 0-1; hgnc 1324; hgnc C2; UniProt P06681 C2; Ensembl ENSG00000166278; EC 3.4.21.43; refseq NM_000063; hgnc 1248; GeneID 717
- SERPINF2:Plasmin_complex: symbol csa38; levels 0-1; hgnc 9075; hgnc PLG; EC 3.4.21.7; Ensembl ENSG00000122194; GeneID 5340; hgnc 9071; refseq NM_000301; UniProt P00747 PLG
- Fibrinogen_complex: symbol csa17; levels 0-1; hgnc 3662; hgnc 3661; hgnc 3694; GO:0005577; hgnc FGB; UniProt P02675 FGB; Ensembl ENSG00000171564; refseq NM_005141
- GP6:alpha2:beta1_complex: symbol csa39; levels 0-1; hgnc 6137; hgnc 14338; hgnc 6153; refseq NM_002203; GeneID 3673; Ensembl ENSG00000164171; UniProt P17301 ITGA2; hgnc ITGA2
- PLAT:SERPINE1_complex: symbol csa16; levels 0-1; hgnc 9051; hgnc 8593; UniProt P05121 SERPINE1; GeneID 5054; Ensembl ENSG00000106366; refseq NM_000602; hgnc SERPINE1; hgnc 8583
- C5b-9_complex_endothelium,_space_vascular: symbol csa32; levels 0-1; GO:0005579; hgnc 1352; hgnc 1353; hgnc 1354; hgnc 1346; hgnc 1358; hgnc 1339; refseq NM_000066
- TAT_space_complex_complex: symbol csa14; levels 0-1; hgnc 775; UniProt P01008 SERPINC1; Ensembl ENSG00000117601; GeneID 462; refseq NM_000488; hgnc SERPINC1; UniProt P00734 F2; EC 3.4.21.5
- C3b:Bb_complex: symbol csa26; levels 0-1; fixed; hgnc 1037; EC 3.4.21.47; Ensembl ENSG00000243649; hgnc CFB; UniProt P00751 CFB; refseq NM_001710; GeneID 629; hgnc C3
- Fibrinogen:GP6_complex: symbol csa42; levels 0-1; hgnc 14388; GO:0005577; hgnc 3661; hgnc FGA; refseq NM_000508; GeneID 2243; UniProt P02671 FGA; Ensembl ENSG00000171560
- C8A:C8B:C8G_complex: symbol csa30; levels 0-1; fixed; hgnc 1352; hgnc 1353; hgnc 1354; hgnc C8A; refseq NM_000562; UniProt P07357 C8A; GeneID 731; Ensembl ENSG00000157131
- C5b-9_complex_endothelium,_space_vascular: symbol csa43; levels 0-1; GO:0005579; hgnc 1352; hgnc 1353; hgnc 1354; hgnc 1346; hgnc 1358; hgnc 1339; Ensembl ENSG00000176919
- Thrombin:Thrombomodulin_complex: symbol csa25; levels 0-1; hgnc 11784; UniProt P00734 F2; EC 3.4.21.5; hgnc 3535; refseq NM_000506; Ensembl ENSG00000180210; hgnc F2; GeneID 2147
- KNG1:KLKB1_complex: symbol csa11; levels 0-1; hgnc 6371; hgnc 6383; refseq NM_000892; Ensembl ENSG00000164344; EC 3.4.21.34; UniProt P03952 KLKB1; GeneID 3818; hgnc KLKB1
- C5b:C6:C7_complex: symbol csa29; levels 0-1; hgnc 1346; hgnc 1339; UniProt P10643 C7; Ensembl ENSG00000112936; hgnc C7; GeneID 730; refseq NM_000587; hgnc C6
- ITGA2:ITGAB1_complex: symbol csa41; levels 0-1; fixed; hgnc 6137; hgnc 6153; refseq NM_002211; UniProt P05556 ITGB1; hgnc ITGB1; GeneID 3688; Ensembl ENSG00000150093; refseq NM_002203
- C5b:C6:C7:C8A:C8B:C8G_complex: symbol csa31; levels 0-1; hgnc 1352; hgnc 1353; hgnc 1354; hgnc 1339; Ensembl ENSG00000176919; refseq NM_000606; hgnc C8G; GeneID 733
- GP6:alpha2beta1:VWF_complex: symbol csa40; levels 0-1; hgnc 6137; hgnc 12726; hgnc 14338; hgnc 6153; refseq NM_000552; UniProt P04275 VWF; GeneID 7450; hgnc VWF
- C3b:Bb:C3b_complex: symbol csa27; levels 0-1; hgnc 1037; hgnc C3; Ensembl ENSG00000125730; refseq NM_000064; UniProt P01024 C3; hgnc 1318; GeneID 718; EC 3.4.21.47
- F8:F9_complex: symbol csa12; levels 0-1; hgnc 3546; hgnc 35531; refseq NM_000132; hgnc F8; UniProt P00451 F8; GeneID 2157; Ensembl ENSG00000185010; refseq NM_000133
- PLAU: symbol sa236; levels 0-1; GeneID 5328; hgnc PLAU; EC 3.4.21.73; Ensembl ENSG00000122861; hgnc 9052; UniProt P00749 PLAU; refseq NM_002658
- Thrombin_blood_active: symbol sa181; levels 0-1; UniProt P00734 F2; EC 3.4.21.5; hgnc 3535; refseq NM_000506; Ensembl ENSG00000180210; hgnc F2; GeneID 2147
- Bradykinin: symbol sa402; levels 0-1; CHEBI:3165
- cytokine_space_storm_phenotype: symbol sa416; levels 0-1; fixed
- SARS-CoV-2_space_infection_phenotype: symbol sa480; levels 0-1; fixed
- vascular_space_inflammation_phenotype: symbol sa530; levels 0-1
- C4: symbol sa363; levels 0-1; fixed
- Antithrombin: symbol sa202; levels 0-1; UniProt P01008 SERPINC1; hgnc 775; Ensembl ENSG00000117601; GeneID 462; refseq NM_000488; hgnc SERPINC1
- F8: symbol sa179; levels 0-1; refseq NM_000132; hgnc F8; hgnc 3546; UniProt P00451 F8; GeneID 2157; Ensembl ENSG00000185010
- TNF: symbol sa238; levels 0-1; refseq NM_000594; hgnc TNF; UniProt P01375 TNF; hgnc 11892; GeneID 7124; Ensembl ENSG00000232810
- Fibrin_space_monomer: symbol sa395; levels 0-1
- C3: symbol sa252; levels 0-1; fixed; hgnc C3; Ensembl ENSG00000125730; refseq NM_000064; UniProt P01024 C3; hgnc 1318; GeneID 718
- angiotensin_space_I-7_simple_molecule: symbol sa400; levels 0-1; CHEBI:55438
- F8a: symbol sa180; levels 0-1; refseq NM_000132; hgnc F8; hgnc 3546; UniProt P00451 F8; GeneID 2157; Ensembl ENSG00000185010
- IL1B: symbol sa244; levels 0-1; hgnc 5992; hgnc IL1B; UniProt P01584 IL1B; refseq NM_000576; GeneID 3553; Ensembl ENSG00000125538
- angiotensin_space_I_simple_molecule: symbol sa195; levels 0-1; CHEBI:2718
- VWF: symbol sa411; levels 0-1; hgnc 12726; refseq NM_000552; UniProt P04275 VWF; GeneID 7450; hgnc VWF; Ensembl ENSG00000110799
- C5b-9_space_deposition_phenotype: symbol sa390; levels 0-1
- C9: symbol sa337; levels 0-1; fixed; GeneID 735; hgnc 1358; Ensembl ENSG00000113600; hgnc C9; refseq NM_001737; UniProt P02748 C9
- Small_space_peptide: symbol sa183; levels 0-1
- CFI: symbol sa385; levels 0-1; fixed; EC 3.4.21.46; hgnc 2771; hgnc CFD; refseq NM_001928; Ensembl ENSG00000197766; UniProt P00746 CFD; GeneID 1675
- Plasminogen: symbol sa211; levels 0-1; hgnc PLG; EC 3.4.21.7; Ensembl ENSG00000122194; GeneID 5340; hgnc 9071; refseq NM_000301; UniProt P00747 PLG
- ACE: symbol sa198; levels 0-1; hgnc 2707; UniProt P12821 ACE; EC 3.4.15.1; GeneID 1636; hgnc ACE; refseq NM_000789; EC 3.2.1.-; Ensembl ENSG00000159640
- Kallikrein: symbol sa251; levels 0-1; refseq NM_000892; Ensembl ENSG00000164344; EC 3.4.21.34; UniProt P03952 KLKB1; hgnc 6371; GeneID 3818; hgnc KLKB1
- F10a: symbol sa176; levels 0-1; EC 3.4.21.6; UniProt P00742 F10; refseq NM_000504; Ensembl ENSG00000126218; hgnc F10; hgnc 3528; GeneID 2159
- PROC: symbol sa205; levels 0-1; EC 3.4.21.69; Ensembl ENSG00000115718; hgnc 9451; refseq NM_000312; UniProt P04070 PROC; hgnc PROC; GeneID 5624
- C6: symbol sa318; levels 0-1; fixed; hgnc C6; refseq NM_000065; Ensembl ENSG00000039537; UniProt P13671 C6; hgnc 1339; GeneID 729
- C4a: symbol sa364; levels 0-1; hgnc C4A; GeneID 720; hgnc 1323; Ensembl ENSG00000244731; UniProt P0C0L4 C4A; refseq NM_007293
- F9: symbol sa174; levels 0-1; fixed; hgnc RPS3AP29; refseq NG_011230; Ensembl ENSG00000237818; hgnc 35531; GeneID 730861
- F5a: symbol sa201; levels 0-1; hgnc F5; UniProt P12259 F5; hgnc 3542; refseq NM_000130; GeneID 2153; Ensembl ENSG00000198734
- ACTH_simple_molecule: symbol sa527; levels 0-1; fixed; CHEBI:3892; hgnc 9201
- septal_space_capillary_space_necrosis_phenotype: symbol sa389; levels 0-1
- S: symbol sa391; levels 0-1; fixed; UniProt P0DTC2 S; GeneID 1489668; UniProt P59594 S; GeneID 43740568; hgnc S
- Thrombosis_phenotype_blood: symbol sa271; levels 0-1
- F11: symbol sa172; levels 0-1; GeneID 2160; UniProt P03951 F11; Ensembl ENSG00000088926; hgnc F11; hgnc 3529; EC 3.4.21.27; refseq NM_000128
- Heparin_simple_molecule: symbol sa355; levels 0-1; fixed; CHEBI:28304
- C4d: symbol sa387; levels 0-1; refseq NM_001002029; Ensembl ENSG00000224389; GeneID 100293534; hgnc C4b; GeneID 721; hgnc C4B; hgnc 1324; UniProt P0C0L5 C4B
- TAFI: symbol sa227; levels 0-1; Ensembl ENSG00000149257; refseq NM_004353; hgnc SERPINH1; hgnc 1546; GeneID 871; UniProt P50454 SERPINH1
- MASP1: symbol sa358; levels 0-1; Ensembl ENSG00000127241; GeneID 5648; hgnc MASP1; refseq NM_001879; hgnc 6901; EC 3.4.21.-; UniProt P48740 MASP1
- Kininogen: symbol sa250; levels 0-1; hgnc KNG1; GeneID 3827; UniProt P01042 KNG1; refseq NM_001102416; hgnc 6383; Ensembl ENSG00000113889
- Hypokalemia_phenotype: symbol sa531; levels 0-1
- CRP: symbol sa410; levels 0-1; GeneID 1401; hgnc 2367; hgnc CRP; UniProt P02741 CRP; Ensembl ENSG00000132693; refseq NM_000567
- thrombus_space_formation_phenotype: symbol sa441; levels 0-1
- C3b: symbol sa310; levels 0-1; hgnc C3; Ensembl ENSG00000125730; refseq NM_000064; UniProt P01024 C3; hgnc 1318; GeneID 718
- C2: symbol sa366; levels 0-1; fixed; hgnc C2; UniProt P06681 C2; Ensembl ENSG00000166278; EC 3.4.21.43; refseq NM_000063; hgnc 1248; GeneID 717
- AGT: symbol sa196; levels 0-1; fixed; UniProt P01019 AGT; hgnc AGT; Ensembl ENSG00000135744; hgnc 333; GeneID 183; refseq NM_000029
- NR3C2: symbol sa516; levels 0-1; hgnc NR3C2; UniProt P08235 NR3C2; GeneID 4306; refseq NM_000901; hgnc 7979; Ensembl ENSG00000151623
- C5a: symbol sa253; levels 0-1; hgnc 1331; hgnc C5; refseq NM_001735; Ensembl ENSG00000106804; UniProt P01031 C5; GeneID 727
- F12a: symbol sa165; levels 0-1; hgnc 3530; Ensembl ENSG00000131187; GeneID 2161; refseq NM_000505; hgnc F12; UniProt P00748 F12; EC 3.4.21.38
- Thrombomodulin: symbol sa301; levels 0-1; GeneID 7056; refseq NM_000361; UniProt P07204 THBD; hgnc 11784; Ensembl ENSG00000178726; hgnc THBD
- F12: symbol sa170; levels 0-1; fixed; hgnc 3530; Ensembl ENSG00000131187; GeneID 2161; refseq NM_000505; hgnc F12; UniProt P00748 F12; EC 3.4.21.38
- ACE2_endothelium,_space_vascular: symbol sa394; levels 0-1; Ensembl ENSG00000130234; EC 3.4.17.23; EC 3.4.17.-; hgnc 13557; UniProt Q9BYF1 ACE2; GeneID 59272; refseq NM_001371415; hgnc ACE2
- aldosterone_simple_molecule_blood: symbol sa503; levels 0-1; CHEBI:27584
- PLAT_blood_active: symbol sa213; levels 0-1; EC 3.4.21.68; Ensembl ENSG00000104368; hgnc 9051; hgnc PLAT; UniProt P00750 PLAT; GeneID 5327; refseq NM_000930
- aldosterone_simple_molecule_endothelium,_space_vascular: symbol sa509; levels 0-1; CHEBI:27584
- C5b: symbol sa315; levels 0-1; hgnc 1331; hgnc C5; refseq NM_001735; Ensembl ENSG00000106804; UniProt P01031 C5; GeneID 727
- K+_ion: symbol sa521; levels 0-1; CHEBI:29103
- KLKB1: symbol sa167; levels 0-1; fixed; refseq NM_000892; Ensembl ENSG00000164344; EC 3.4.21.34; UniProt P03952 KLKB1; hgnc 6371; GeneID 3818; hgnc KLKB1
- MAS1: symbol sa483; levels 0-1; refseq NM_002377; Ensembl ENSG00000130368; hgnc 6899; GeneID 4142; hgnc MAS1; UniProt P04201 MAS1
- SERPINE1: symbol sa224; levels 0-1; UniProt P05121 SERPINE1; GeneID 5054; Ensembl ENSG00000106366; hgnc 8593; refseq NM_000602; hgnc SERPINE1; hgnc 8583
- GP6: symbol sa431; levels 0-1; fixed; hgnc GP6; hgnc 14388; Ensembl ENSG00000088053; GeneID 51206; refseq NM_001083899; UniProt Q9HCN6 GP6
- IL8: symbol sa304; levels 0-1; refseq NM_000584; Ensembl ENSG00000169429; hgnc 6025; hgnc CXCL8; UniProt P10145 CXCL8; GeneID 3576
- Thrombin_blood: symbol sa498; levels 0-1; UniProt P00734 F2; EC 3.4.21.5; hgnc 3535; refseq NM_000506; Ensembl ENSG00000180210; hgnc F2; GeneID 2147
- Prothrombin: symbol sa182; levels 0-1; fixed; UniProt P00734 F2; EC 3.4.21.5; hgnc 3535; refseq NM_000506; Ensembl ENSG00000180210; hgnc F2; GeneID 2147
- F10: symbol sa177; levels 0-1; fixed; EC 3.4.21.6; UniProt P00742 F10; refseq NM_000504; Ensembl ENSG00000126218; hgnc F10; hgnc 3528; GeneID 2159
- Thrombosis_phenotype_human_space_host: symbol sa529; levels 0-1
- platelet_space_activation_phenotype: symbol sa430; levels 0-1; GO:0030168
- C7: symbol sa321; levels 0-1; fixed; UniProt P10643 C7; Ensembl ENSG00000112936; hgnc C7; GeneID 730; hgnc 1346; refseq NM_000587
- D-dimer: symbol sa210; levels 0-1
- angiotensin_space_II_simple_molecule: symbol sa194; levels 0-1; CHEBI:2718
- F5: symbol sa200; levels 0-1; fixed; hgnc 3541; hgnc F3; refseq NM_001993; GeneID 2152; Ensembl ENSG00000117525; UniProt P13726 F3
- ACE2_blood: symbol sa398; levels 0-1; fixed; Ensembl ENSG00000130234; EC 3.4.17.23; EC 3.4.17.-; hgnc 13557; UniProt Q9BYF1 ACE2; GeneID 59272; refseq NM_001371415; hgnc ACE2
- Plasmin: symbol sa212; levels 0-1; hgnc PLG; EC 3.4.21.7; Ensembl ENSG00000122194; GeneID 5340; hgnc 9071; refseq NM_000301; UniProt P00747 PLG
- C2a: symbol sa367; levels 0-1; hgnc C2; UniProt P06681 C2; Ensembl ENSG00000166278; EC 3.4.21.43; refseq NM_000063; hgnc 1248; GeneID 717
- F9a: symbol sa175; levels 0-1; refseq NM_000133; hgnc 3551; Ensembl ENSG00000101981; EC 3.4.21.22; UniProt P00740 F9; hgnc F9; GeneID 2158
- SARS-CoV-2_space_viral_space_entry_phenotype: symbol sa485; levels 0-1
- MASP2_space_deposition_phenotype: symbol sa417; levels 0-1
- IL6: symbol sa242; levels 0-1; GeneID 3569; UniProt P05231 IL6; Ensembl ENSG00000136244; hgnc 6018; hgnc IL6; refseq NM_000600
- F11a: symbol sa173; levels 0-1; GeneID 2160; UniProt P03951 F11; Ensembl ENSG00000088926; hgnc F11; hgnc 3529; EC 3.4.21.27; refseq NM_000128
- AGTR1_platelet: symbol sa484; levels 0-1; hgnc 336; refseq NM_000685; hgnc AGTR1; UniProt P30556 AGTR1; Ensembl ENSG00000144891; GeneID 185
- AGTR1_endothelium,_space_vascular: symbol sa519; levels 0-1; hgnc 336; refseq NM_000685; hgnc AGTR1; UniProt P30556 AGTR1; Ensembl ENSG00000144891; GeneID 185
- apoptosis_phenotype: symbol sa408; levels 0-1; GO:0006915
- IL2RA: symbol sa306; levels 0-1; UniProt P01589 IL2RA; GeneID 3559; hgnc 6008; hgnc IL2RA; refseq NM_000417; Ensembl ENSG00000134460
- C5: symbol sa314; levels 0-1; fixed; hgnc 1331; hgnc C5; refseq NM_001735; Ensembl ENSG00000106804; UniProt P01031 C5; GeneID 727
- MASP2: symbol sa459; levels 0-1; UniProt O00187 MASP2; refseq NM_006610; Ensembl ENSG00000009724; EC 3.4.21.104; hgnc 6902; hgnc MASP2; GeneID 10747
- REN: symbol sa197; levels 0-1; hgnc REN; UniProt P00797 REN; hgnc 9958; Ensembl ENSG00000143839; GeneID 5972; refseq NM_000537; EC 3.4.23.15
- KNG1: symbol sa169; levels 0-1; fixed; hgnc KNG1; hgnc 6383; GeneID 3827; UniProt P01042 KNG1; refseq NM_001102416; Ensembl ENSG00000113889
- C4d_space_deposition_phenotype: symbol sa388; levels 0-1
- F13a: symbol sa425; levels 0-1; fixed; hgnc F13
- C3a: symbol sa308; levels 0-1; hgnc C3; Ensembl ENSG00000125730; refseq NM_000064; UniProt P01024 C3; hgnc 1318; GeneID 718
- SERPINF2: symbol sa412; levels 0-1; fixed; UniProt P08697 SERPINF2; Ensembl ENSG00000167711; GeneID 5345; hgnc 9075; refseq NM_000934; hgnc SERPINF2
- MBL2: symbol sa362; levels 0-1; fixed; UniProt O00187 MASP2; refseq NM_006610; Ensembl ENSG00000009724; EC 3.4.21.104; hgnc 6902; hgnc MASP2; GeneID 10747
- C2b: symbol sa368; levels 0-1; hgnc C2; UniProt P06681 C2; Ensembl ENSG00000166278; EC 3.4.21.43; refseq NM_000063; hgnc 1248; GeneID 717
- PLAT_blood: symbol sa225; levels 0-1; fixed; EC 3.4.21.68; Ensembl ENSG00000104368; hgnc 9051; hgnc PLAT; UniProt P00750 PLAT; GeneID 5327; refseq NM_000930
- C4b: symbol sa365; levels 0-1; refseq NM_001002029; Ensembl ENSG00000224389; GeneID 100293534; hgnc C4B; GeneID 721; hgnc 1324; UniProt P0C0L5 C4B
- Bradykinin(1-5): symbol sa407; levels 0-1
- platelet_space_aggregation_phenotype: symbol sa409; levels 0-1; GO:0030168
- Fibrin_space_polymer: symbol sa424; levels 0-1
- vascular_space_remodeling_phenotype: symbol sa518; levels 0-1; GO:0001974
- Prorenin: symbol sa415; levels 0-1; fixed; hgnc REN; UniProt P00797 REN; hgnc 9958; Ensembl ENSG00000143839; GeneID 5972; refseq NM_000537; EC 3.4.23.15

Logical rules
- F5a:F10a_complex: level 1 if sa176 = 1 and sa201 = 1; otherwise 0
   inputs: F10a (activates), F5a (activates)
   PMID 2303476
   F5a interacts with F10a. PMID:2303476
- ACE2:Spike_complex: level 1 if sa398 = 1 and sa391 = 1; otherwise 0
   inputs: ACE2_blood (activates), S (activates)
   PMID 32275855
   Recently, ACE2 was reported as an entry receptor for SARS-CoV-2. In this study, the crystal structure of the C-terminal domain of SARS-CoV-2 (SARS-CoV-2-CTD) spike (S) protein in complex with human ACE2 (hACE2) was presented, which reveals a hACE2-binding mode similar overall to that observed for SARS-CoV. PMID:32275855
- C5b:C6_complex: level 1 if sa315 = 1 and sa318 = 1; otherwise 0
   inputs: C5b (activates), C6 (activates)
   PMID 5058233
   Nascent C5b combines with C6 and C7,resulting in the formation of a C5b67 trimolecular complex. PMID: 5058233 The first step requires cleavage of C5 into the small anaphylatoxin C5a and the large fragment C5b by the C5 convertase. C6 binds the labile C5b intermediate, resulting in a stable C5b6 complex. C7 binds C5b6, anchoring the newly formed C5b7 complex to the membrane surface. C8, a heterotrimeric protein composed of C8α, C8β and C8γ, is incorporated into the assembly precursor forming C5b8 and marking the first membrane penetrating event. Finally, multiple copies of C9 join the assembly
- C2a:C4b_complex: level 1 if sa365 = 1 and sa367 = 1; otherwise 0
   inputs: C4b (activates), C2a (activates)
   PMID 26521297
   The classical pathway is activated by antibodies [one IgM molecule, multiple (preferably 6) IgG molecules] leading to the formation of the classical C3 convertase (C2aC4b) by the activation C2 and C4 by C1s/C1r. PMID: 26521297
- SERPINF2:Plasmin_complex: level 1 if sa212 = 1 and sa412 = 1 and sa480 = 1; otherwise 0
   inputs: Plasmin (activates), SERPINF2 (activates), SARS-CoV-2_space_infection_phenotype (activates)
   PMID 2437112
   Human alpha 2-antiplasmin rapidly forms a stable, equimolar complex with either its target enzyme, plasmin, or with trypsin. PMID: 2437112 The level of SERPINF2-Plasmin Complex (PIC) was higher in COVID-19 patients were higher than health controls, and also higher in the patients with thrombotic disease than without thrombotic disease in whole blood. DOI:10.1101/2020.04.25.20077842
- Fibrinogen_complex: level 1 if sa480 = 1; otherwise 0
   inputs: SARS-CoV-2_space_infection_phenotype (activates)
   PMID 32172226
   The values of D-dimer, fibrin/fibrinogen degradation products (FDP), and fibrinogen (FIB) in all SARS-CoV-2 cases were substantially higher than those in healthy controls. PMID:2117226
- GP6:alpha2:beta1_complex: level 1 if sa431 = 1 and csa41 = 1; otherwise 0
   inputs: GP6 (activates), ITGA2:ITGAB1_complex (activates)
   PMID 25051961
   GPVI and α2β1 to primary hemostasis confirm that collagen binding by VWF, GPVI, and α2β1 have major roles in thrombus formation. PMID: 25051961
- PLAT:SERPINE1_complex: level 1 if sa224 = 1 and sa225 = 1 and sa480 = 1; otherwise 0
   inputs: SERPINE1 (activates), PLAT_blood (activates), SARS-CoV-2_space_infection_phenotype (activates)
   PMID 22449964
   SERPINE1 forms complex with PLAT. PMID:22449964 The level of t-PA/PAI-1 Complex (t-PAIC) was higher in COVID-19 patients were higher than health controls, and also higher in the patients with thrombotic disease than without thrombotic disease in whole blood samples. DOI:10.1101/2020.04.25.20077842
- C5b-9_complex_endothelium,_space_vascular (csa32): level 1 if sa480 = 1 or csa31 = 1 and sa337 = 1; otherwise 0
   inputs: SARS-CoV-2_space_infection_phenotype (activates), C5b:C6:C7:C8A:C8B:C8G_complex (activates), C9 (activates)
   PMID 6796960
   The elevated circulatory levels of C5b-9 were also reported in severe cases of COVID-19. PMCID:PMC7260598 Molar ratio estimates indicated that 1 mol of C5b,C9dimer,C6,C7,an dC8 and 3-4mol of C9 monomer were present per M C5b-9 complex. PMID: 6796960 The first step requires cleavage of C5 into the small anaphylatoxin C5a and the large fragment C5b by the C5 convertase. C6 binds the labile C5b intermediate, resulting in a stable C5b6 complex. C7 binds C5b6, anchoring the newly formed C5b7 complex to the membrane surface. C8, a heterotrimeric protein composed of C8α, C8β and C8γ, is incorporated
- TAT_space_complex_complex: level 1 if sa202 = 1 and sa181 = 1 and sa480 = 1; otherwise 0
   inputs: Antithrombin (activates), Thrombin_blood_active (activates), SARS-CoV-2_space_infection_phenotype (activates)
   PMID 8136018
   Antithrombin interacts with thrombin. PMID:8136018 The level of TAT Complex was higher in COVID-19 patients were higher than health controls, and also higher in the patients with thrombotic disease than without thrombotic disease in whole blood samples. DOI:10.1101/2020.04.25.20077842
- Fibrinogen:GP6_complex: level 1 if csa17 = 1 and sa431 = 1; otherwise 0
   inputs: Fibrinogen_complex (activates), GP6 (activates)
   PMID 29472360
   Human glycoprotein VI binds to immobilized fibrinogen and show that this contributes to platelet spreading and platelet aggregation under flow. PMID: 29472360
- C5b-9_complex_endothelium,_space_vascular (csa43): level 1 if csa32 = 1 and sa391 = 1; otherwise 0
   inputs: C5b-9_complex_endothelium,_space_vascular (csa32) (activates), S (activates)
   PMID 32299776
   There was co-localization of COVID-19 spike glycoproteins with C4d and C5b-9 in the interalveolar septa and the cutaneous microvasculature of 2 cases examined. PMID: 32299776
- Thrombin:Thrombomodulin_complex: level 1 if sa181 = 1 and sa301 = 1; otherwise 0
   inputs: Thrombin_blood_active (activates), Thrombomodulin (activates)
   PMID 8388351, PMID 6282863
   Thrombomodulin binds to thrombin at an anion-binding exosite on the carboxyl-terminal side of the substrate binding cleft. This interaction interferes with the recognition and cleavage of fibrinogen, factor V, and the platelet thrombin receptor. PMID: 8388351 Complex formation between thrombin and thrombomodulin inhibits both thrombin-catalyzed fibrin formation and Factor V activation. PMID: 6282863
- KNG1:KLKB1_complex: level 1 if sa167 = 1 and sa169 = 1; otherwise 0
   inputs: KLKB1 (activates), KNG1 (activates)
   PMID 7944388
   KNG1 forms complex with KLKB1. PMID: 7944388
- C5b:C6:C7_complex: level 1 if csa28 = 1 and sa321 = 1; otherwise 0
   inputs: C5b:C6_complex (activates), C7 (activates)
   PMID 5058233
   Nascent C5b combines with C6 and C7,resulting in the formation of a C5b67 trimolecular complex. PMID: 5058233 The first step requires cleavage of C5 into the small anaphylatoxin C5a and the large fragment C5b by the C5 convertase. C6 binds the labile C5b intermediate, resulting in a stable C5b6 complex. C7 binds C5b6, anchoring the newly formed C5b7 complex to the membrane surface. C8, a heterotrimeric protein composed of C8α, C8β and C8γ, is incorporated into the assembly precursor forming C5b8 and marking the first membrane penetrating event. Finally, multiple copies of C9 join the assembly
- C5b:C6:C7:C8A:C8B:C8G_complex: level 1 if csa29 = 1 and csa30 = 1; otherwise 0
   inputs: C5b:C6:C7_complex (activates), C8A:C8B:C8G_complex (activates)
   PMID 284414
   Stable complexes of phospholipid and protein were formed by C5b--7, C5b--8, C5b--9, and the MAC (C5b--9 dimer) and they exhibited densities of 1.2164, 1.184, 1.2055, and 1.2275 g/ml, respectively. PMID: 284414 The first step requires cleavage of C5 into the small anaphylatoxin C5a and the large fragment C5b by the C5 convertase. C6 binds the labile C5b intermediate, resulting in a stable C5b6 complex. C7 binds C5b6, anchoring the newly formed C5b7 complex to the membrane surface. C8, a heterotrimeric protein composed of C8α, C8β and C8γ, is incorporated into the assembly precursor forming C5b8
- GP6:alpha2beta1:VWF_complex: level 1 if csa39 = 1 and sa411 = 1; otherwise 0
   inputs: GP6:alpha2:beta1_complex (activates), VWF (activates)
   PMID 25051961
   GPVI and α2β1 to primary hemostasis confirm that collagen binding by VWF, GPVI, and α2β1 have major roles in thrombus formation. PMID: 25051961
- C3b:Bb:C3b_complex: level 1 if sa310 = 1 and csa26 = 1; otherwise 0
   inputs: C3b (activates), C3b:Bb_complex (activates)
   PMID 26521297
   C3-activation by the classical, lectin or alternative C3 convertase results in the formation of the C5 (C3bBbC3b) convertase. PMID: 26521297
- F8:F9_complex: level 1 if sa175 = 1 and sa180 = 1; otherwise 0
   inputs: F9a (activates), F8a (activates)
   PMID 22471307
   Heme binds to factor VIII and inhibits its interaction with activated factor IX. PMID:22471307
- PLAU: level 1 if sa224 = 0; otherwise 0
   inputs: SERPINE1 (inhibits)
   PMID 21199867
   PAI-1 specifically and rapidly inhibits uPA and tissue-type PA (tPA). PMID:21199867
- Thrombin_blood_active: level 1 if sa498 = 1 and sa355 = 1 and sa202 = 0; otherwise 0
   inputs: Thrombin_blood (activates), Antithrombin (inhibits), Heparin_simple_molecule (activates)
   PMID 579490
   The inhibitory capacity of antithrombin III (AT III) was measured by a quantitative method independent of the velocity of inhibition. When AT III was in excess of thrombin in plasma or in purified system the capacity of inhibitor decreased quantitatively in proportion to the amount of thrombin neutralized. Heparin present in reaction together with thrombin invariably induced a more extensive utilization of inhibitor than thrombin alone. PMID: 579490
- Bradykinin: level 1 if csa11 = 1; otherwise 0
   inputs: KNG1:KLKB1_complex (activates)
   PMID 4627469, PMID 6768384
   Factor XIIa converts prekallikrein to kallikrein. PMID: 6768384 Kallikrein digests KNG1 to release bradykinin. PMID: 4627469
- vascular_space_inflammation_phenotype: level 1 if sa509 = 1; otherwise 0
   inputs: aldosterone_simple_molecule_endothelium,_space_vascular (activates)
   PMID 27045029
   Aldosterone induced aortic and small artery remodeling, impaired endothelium-dependent relaxation in WT mice, and enhanced fibronectin and collagen deposition and vascular inflammation. None of these vascular effects were observed in Agtr1a-/- mice. PMID:27045029
- Antithrombin: level 1 if sa480 = 0; otherwise 0
   inputs: SARS-CoV-2_space_infection_phenotype (inhibits)
   PMID 32302438
   Whole blood from 24 patients admitted at the intensive care unit because of Covid-19 was collected and evaluated. Fibrinogen was increased and D-dimer was dramatically increased. C-reactive protein was increased. Factor VIII and von Willebrand factor (n=11) were increased. Antithrombin (n=11) was marginally decreased and protein C (n=11) was increased. The results of this cohort of patients with Covid-19 are not consistent with acute disseminated intravascular coagulation (DIC), rather they support hypercoagulability together with a severe inflammatory state. PMID: 32302438
- F8: level 1 if sa480 = 1; otherwise 0
   inputs: SARS-CoV-2_space_infection_phenotype (activates)
   PMID 32367170
   Von Willebrand (vWF) activity, vWF antigen and FVIII were considerably increased in patients with COVID-19. PMID: 32367170
- TNF: level 1 if sa416 = 1 or sa480 = 1; otherwise 0
   inputs: cytokine_space_storm_phenotype (activates), SARS-CoV-2_space_infection_phenotype (activates)
   PMID 32504360
   IL-6 (19.23%), IL-10 (50%), TNF-alpha (11.54%) and IFN-gamma (19.23%) were elevated 6 infants with SARS-CoV-2 infection in Wuhan. PMID:32504360
- Fibrin_space_monomer: level 1 if (sa498 = 1 or sa480 = 1) and csa17 = 1 and csa25 = 0; otherwise 0
   inputs: Fibrinogen_complex (activates), Thrombin_blood (activates), Thrombin:Thrombomodulin_complex (inhibits), SARS-CoV-2_space_infection_phenotype (activates)
   PMID 28228446, PMID 6282863, PMID 2117226
   Fibrin formation involves thrombin-mediated proteolytic cleavage and removal of N-terminal fibrinopeptides from the Aα and Bβ chains.PMID: 28228446 Complex formation between thrombin and thrombomodulin inhibits both thrombin-catalyzed fibrin formation and factor V activation.PMID: 6282863 The values of D-dimer, fibrin/fibrinogen degradation products (FDP), and fibrinogen (FIB) in all SARS-CoV-2 cases were substantially higher than those in healthy controls. PMID:2117226
- angiotensin_space_I-7_simple_molecule: level 1 if sa194 = 1 and sa394 = 1; otherwise 0
   inputs: angiotensin_space_II_simple_molecule (activates), ACE2_endothelium,_space_vascular (activates)
   PMID 23392115
   The main role of ACE2 is the degradation of Ang II resulting in the formation of angiotensin 1-7 (Ang 1-7) which opposes the actions of Ang II. PMID:22536270 ACE2 metabolizes ANG II to Ang 1-7 in the kidney at neutral and basic pH, while prolylcarboxypeptidase catalyzes the same reaction at acidic pH. PMID:23392115 The entry of SARS-CoV2 into the cells through membrane fusion markedly down-regulates ACE2 receptors, with loss of the catalytic effect of these receptors at the external site of the membrane. PMID: 32336612
- F8a: level 1 if sa179 = 1 and sa181 = 1 and sa205 = 0; otherwise 0
   inputs: F8 (activates), Thrombin_blood_active (activates), PROC (inhibits)
   PMID 15746105
   Thrombin catalyzes the proteolytic activation of factor VIII, cleaving two sites in the heavy chain and one site in the light chain of the procofactor. PMID:15746105
- IL1B: level 1 if sa416 = 1 or sa480 = 1; otherwise 0
   inputs: cytokine_space_storm_phenotype (activates), SARS-CoV-2_space_infection_phenotype (activates)
   PMID 32359396
   the expression of IL1-beta was increased in blood od COVID-19 patient. PMID: 32359396
- angiotensin_space_I_simple_molecule: level 1 if sa196 = 1 and sa197 = 1; otherwise 0
   inputs: AGT (activates), REN (activates)
   PMID 10585461, PMID 6172448, PMID 30934934
   Renin provides only one known function, to cleave the 10-amino acid precursor peptide angiotensin I (Ang-I),1 from the N terminus of mature angiotensinogen (AGT). PMID:10585461